GRK4: innate immunity interactions
Curated in InnateDB. Organism: Homo sapiens.

IKBKG interacts with GRK4 (physical association). protein array, PMID 20098747